Pathway figure: A sequential cyclization strategy enables an exceptionally concise pathway to pallambins C and D
Paper: 11-Step Total Synthesis of Pallambins C and D. Luisruben P. Martinez, et al. J Am Chem Soc. 2016 Jun 22;138(24):7536-7539. PMC4919752, Figure 1
